Disease: Leishmaniasis
KEGG disease H00359
Category: Parasitic infectious disease

Leishmaniasis is a vector-borne disease that affects millions of people especially in developing countries of Africa, the Americas, and Asia. Leishmaniasis is caused by a protozoan parasite of the genus Leishmania transmitted to humans by phlebotomine sandflies. In humans, leishmanial infections cause cutaneous leishmaniasis (CL), mucocutaneous leishmaniasis (MCL), and visceral leishmaniasis/kala-azar (VL). There is no defined vaccine available against the disease.

Pathogens
Leishmania major
Leishmania infantum
Leishmania mexicana MHOM/GT/2001/U1103
Leishmania donovani
Leishmania braziliensis
Leishmania panamensis
Leishmania martiniquensis
Leishmania orientalis
Leishmania sp. Namibia

Drugs
Amphotericin B
Miltefosine

Disease pathway maps
Leishmaniasis (hsa05140)

Classification
Human diseases in ICD-11 classification > 01 Certain infectious or parasitic diseases > Parasitic diseases > Nonintestinal protozoal diseases > 1F54  Leishmaniasis
Genome-based classification of infectious diseases > Parasitic infections (protists) > Infections caused by Euglenozoa

Comment
Vector: Phlebotomus papatasi (sand fly)

Cross-references
ICD-11: 1F54
MeSH: D007896
MedlinePlus: 001386

References
Torres-Guerrero E et al. Leishmaniasis: a review. F1000Res 6:750 (2017) doi:10.12688/f1000research.11120.1
